Organism: Schizosaccharomyces pombe (strain 972 / ATCC 24843) (Fission yeast)

Sub-pathway: L-valine from pyruvate
Step 1 of 4: Probable acetolactate synthase small subunit, gene SPBC14C8.04, UniProt O60086
  Location: Cytoplasm
  Function: Stimulates activity of the acetolactate synthase catalytic subunit ilv1.
Step 1 of 4: Acetolactate synthase, mitochondrial, gene ilv1, UniProt P36620, EC 2.2.1.6
  2 pyruvate + H(+) = (2S)-2-acetolactate + CO2 [RHEA:25249]
  Cofactors: Mg(2+), thiamine diphosphate
  Location: Mitochondrion
Step 2 of 4: Probable ketol-acid reductoisomerase, mitochondrial, gene ilv5, UniProt P78827, EC 1.1.1.86
  (2R)-2,3-dihydroxy-3-methylbutanoate + NADP(+) = (2S)-2-acetolactate + NADPH + H(+) [RHEA:22068]
  (2R,3R)-2,3-dihydroxy-3-methylpentanoate + NADP(+) = (S)-2-ethyl-2-hydroxy-3-oxobutanoate + NADPH + H(+) [RHEA:13493]
  Cofactors: Mg(2+)
  Location: Mitochondrion
Step 3 of 4: Dihydroxy-acid dehydratase, mitochondrial, gene SPAC17G8.06c, UniProt Q10318, EC 4.2.1.9
  (2R)-2,3-dihydroxy-3-methylbutanoate => 3-methyl-2-oxobutanoate + H2O [RHEA:24809]
  (2R,3R)-2,3-dihydroxy-3-methylpentanoate => (S)-3-methyl-2-oxopentanoate + H2O [RHEA:27694]
  Cofactors: [2Fe-2S] cluster, Mg(2+)
  Location: Mitochondrion
  Function: Dihydroxyacid dehydratase that catalyzes the third step in the common pathway leading to biosynthesis of branched-chain amino acids. Catalyzes the dehydration of (2R,3R)-2,3-dihydroxy-3-methylpentanoate (2,3-dihydroxy-3-methylvalerate) into 2-oxo-3-methylpentanoate (2-oxo-3-methylvalerate) and of (2R)-2,3-dihydroxy-3-methylbutanoate (2,3-dihydroxyisovalerate) into 2-oxo-3-methylbutanoate (2-oxoisovalerate), the penultimate precursor to L-isoleucine and L-valine, respectively.
  Evidence for the pathway: curator inference

Pathway: L-valine biosynthesis (amino-acid biosynthesis) in Schizosaccharomyces pombe (strain 972 / ATCC 24843) (Fission yeast).
